MNXR150973: dihydroceramide,ferrocytochrome-b5:oxygen oxidoreductase (fatty acyl 2-hydroxylating)

Reaction: Dihydroceramide (MNXM1108387) + 2 Ferrocytochrome b5 (MNXM726616) + O2 (MNXM735438) = 2 Ferricytochrome b5 (MNXM726598) + an N-[(2'R)-hydroxyacyl]sphinganine (MNXM728967) + H2O (WATER)
Not balanced or not checked.
EC numbers: 1.14.18.7 (dihydroceramide fatty acyl 2-hydroxylase)

The same reaction in each source database:
- KEGG R11003 (dihydroceramide,ferrocytochrome-b5:oxygen oxidoreductase (fatty acyl 2-hydroxylating)): Dihydroceramide + 2 Ferrocytochrome b5 + Oxygen + 2 H+ <=> (2'R)-2'-Hydroxydihydroceramide + 2 Ferricytochrome b5 + H2O
